Reaction: GTP + Methylphosphonate <-> Guanine + alpha-D-Ribose 1-methylphosphonate 5-triphosphate (SABIO-RK)

Escherichia coli: alpha-D-ribose 1-methylphosphonate 5-triphosphate synthase (EC 2.7.8.37), phnI (P16687). Source: Intermediates in the transformation of phosphonates to phosphate by bacteria (PMID 22089136).
  - GTP + Methylphosphonate => Guanine + alpha-D-Ribose 1-methylphosphonate 5-triphosphate; rate law Michaelis-Menten; recombinant; pH 8.5, 30 °C; concentration(unknown compound) 1e-07 M, kcat/Km(GTP) 3.4e+05 ± 3e+04 M^-1 s^-1, concentration(Methylphosphonate) 0.001 M, Km(GTP) 8e-05 ± 1e-05 M, concentration(GTP) 0 to 0.0003 M, kcat 27 ± 2 s^-1